MNXR202971: reaction in the MetaNetX namespace

Reaction: taurocholate (MNXM1104296) + L-arginine (MNXM739527) = L-arginocholate (MNXM1410632) + taurine (MNXM282)
Mass and charge balanced.
Compounds:
- taurocholate (MNXM1104296; chebi:36257), C26H44NO7S, charge -1, SMILES C[C@H](CCC(=O)NCCS(=O)(=O)[O-])[C@H]1CC[C@H]2[C@@H]3[C@H](O)C[C@@H]4C[C@H](O)CC[C@]4(C)[C@H]3C[C@H](O)[C@]12C
- L-arginine (MNXM739527; chebi:32682), C6H15N4O2, charge 1, SMILES NC(=[NH2+])NCCC[C@H]([NH3+])C(=O)[O-]
- L-arginocholate (MNXM1410632; chebi:229713), C30H52N4O6, charge 0, SMILES C[C@H](CCC(=O)N[C@@H](CCCNC(N)=[NH2+])C(=O)[O-])[C@H]1CC[C@H]2[C@@H]3[C@H](O)C[C@@H]4C[C@H](O)CC[C@]4(C)[C@H]3C[C@H](O)[C@]12C
- taurine (MNXM282; chebi:507393), C2H7NO3S, charge 0, SMILES [NH3+]CCS(=O)(=O)[O-]

The same reaction in each source database:
- Rhea 79115: taurocholate + L-arginine = L-arginocholate + taurine
